Curated chemical-gene interactions, Comparative Toxicogenomics Database
Organism: organism not stated

The compound results in decreased activity of protein:
- ANO1 (PMID 24478309)
- PTGS2 (PMID 14510637)

Interactions in context:
- the compound inhibits the reaction [Acetylcholine results in increased activity of [CHRNA3 protein binds to CHRNB2 protein]] (PMID 7891159)
- the compound promotes the reaction [Acetylcholine results in increased activity of [CHRNA3 protein binds to CHRNB4 protein]] (PMID 7891159)
- the compound binds to and results in increased activity of GPR35 protein (PMID 21950657)
- genapol X 080 analog promotes the reaction [the compound results in decreased activity of PTGS2 protein] (PMID 14510637)

Compound: Niflumic Acid (MeSH D009544)
